Reaction: D-ribose (MNXM1108051) + cis-zeatin (MNXM733190) = 9-ribosyl-cis-zeatin (MNXM735364) + H2O (WATER)
Mass and charge balanced.
Compounds:
- D-ribose (MNXM1108051; chebi:47013), C5H10O5, charge 0, SMILES OC[C@H]1OC(O)[C@H](O)[C@@H]1O
- cis-zeatin (MNXM733190; chebi:46570), C10H13N5O, charge 0, SMILES C/C(=C/CNC1=NC=NC2=C1N=CN2)CO
- 9-ribosyl-cis-zeatin (MNXM735364; chebi:20833), C15H21N5O5, charge 0, SMILES C/C(=C/CNC1=NC=NC2=C1N=CN2[C@@H]1O[C@H](CO)[C@@H](O)[C@H]1O)CO
- H2O (WATER; mnx:WATER), H2O, charge 0, SMILES [H]O[H]

The same reaction in each source database:
- KEGG: cis-Zeatin riboside + H2O <=> cis-Zeatin + D-Ribose
- MetaCyc: cis-zeatin riboside + H2O => D-ribofuranose + cis-zeatin
- ModelSEED: H2O + cis-Zeatin riboside = D-Ribose + cis-Zeatin

Names: R08080

Source identifiers: KEGG R08080, MetaCyc RXN-4541, ModelSEED rxn07869
MetaNetX MNXR150137
